Gch1 (MGI:MGI:95675)
Organism: Mus musculus
Type: Gene Ontology causal activity model

Annotated activities:
- Gch1 has GTP cyclohydrolase I activity [PMID 7524491]
- Gch1 acts causally upstream of or within regulation of lung blood pressure [PMID 15824199]
- Gch1 acts causally upstream of or within regulation of blood pressure [PMID 15824199]
- Gch1 acts causally upstream of or within neuromuscular process controlling posture [GO_REF:0000008]
- Gch1 acts causally upstream of or within tetrahydrobiopterin biosynthetic process [PMID 7524491]